Possible antioxidant response of flavonoids compounds combined with Nrf2 pathway
Antioxidant and Vasodilator Activity of Ugni molinae Turcz. (Murtilla) and Its Modulatory Mechanism in Hypotensive Response. Ignacio Jofré, et al. Oxid Med Cell Longev. 2016;2016:6513416. PMC5027056, Figure 3

Possible antioxidant response of flavonoids compounds combined with Nrf2 pathway. Extracellular reduction of oxidative stress scavenging by flavonoids compound reducing an oxidative damage by H2O2, decreasing the concentration potentially dangerous to membrane and intracellular milieu. The reduction of intracellular oxidative stress can be mediated by Keap1/Nrf2 pathway by the activation of antioxidant response element (ARE) through the Nrf2 phosphorylated and translocated to nucleus; this activates the transcription factor to increase concentration of antioxidant complex, reducing ROS by enzymatic system. In this sense, the flavonoids can act as scavenger of ROS, enhancing the intracellular ROS balance and reducing the lipid peroxidation and the propagative effect.
